Fructose Metabolism (SMP0000930, PW000913)

Organism: Escherichia coli
Category: Metabolite Pathway / Metabolic

Description:
Fructose metabolism begins with the transport of Beta-D-fructofuranose through a fructose PTS permease, resulting in a Beta-D-fructofuranose 1-phosphate. This compound is phosphorylated by an ATP driven 1-phosphofructokinase resulting in a fructose 1,6-biphosphate. This compound can either react with a fructose bisphosphate aldolase class 1 resulting in D-glyceraldehyde 3-phosphate and a dihydroxyacetone phosphate or through a fructose biphosphate aldolase class 2 resulting in a D-glyceraldehyde 3-phosphate. This compound can then either react in a reversible triosephosphate isomerase resulting in a dihydroxyacetone phosphate or react with a phosphate through a NAD dependent Glyceraldehyde 3-phosphate dehydrogenase resulting in a glyceric acid 1,3-biphosphate. This compound is desphosphorylated by a phosphoglycerate kinase resulting in a 3-phosphoglyceric acid.This compound in turn can either react with a 2,3-bisphosphoglycerate-independent phosphoglycerate mutase or a 2,3-bisphosphoglycerate-independent phosphoglycerate mutase resulting in a 2-phospho-D-glyceric acid. This compound interacts with an enolase resulting in a phosphoenolpyruvic acid and water. Phosphoenolpyruvic acid can react either through a AMP driven phosphoenoylpyruvate synthase or a ADP driven pyruvate kinase protein complex resulting in a pyruvic acid. Pyruvic acid reacts with CoA through a NAD driven pyruvate dehydrogenase complex resulting in a carbon dioxide and a Acetyl-CoA which gets incorporated into the TCA cycle pathway.

Reactions and transport:
1. β-D-fructofuranose [Periplasmic Space] + PtsI - his 189 phosphorylated [Cytosol] => β-D-fructofuranose 1-phosphate [Cytosol] + PTS enzyme I [Cytosol]; catalyst: fructose PTS permease (fruA, fruB) in Inner Membrane; EC 2.7.1.-
2. β-D-fructofuranose 1-phosphate + Adenosine triphosphate => Adenosine diphosphate + Hydrogen Ion + Fructose 1,6-bisphosphate; catalyst: 1-phosphofructokinase (fruK); EC 2.7.1.56
3. Fructose 1,6-bisphosphate <=> Dihydroxyacetone phosphate + D-Glyceraldehyde 3-phosphate; catalyst: fructose bisphosphate aldolase (fbaA, fbaB); EC 4.1.2.13
4. D-Glyceraldehyde 3-phosphate <=> Dihydroxyacetone phosphate; catalyst: triosephosphate isomerase (tpiA); EC 5.3.1.1
5. D-Glyceraldehyde 3-phosphate + NAD + Phosphate => NADH + Hydrogen Ion + Glyceric acid 1,3-biphosphate; catalyst: Glyceraldehyde 3-phosphate dehydrogenase (gapA); EC 1.2.1.12
6. Adenosine diphosphate + Glyceric acid 1,3-biphosphate => 3-Phosphoglyceric acid + Adenosine triphosphate; catalyst: Phosphoglycerate kinase (pgk); EC 2.7.2.3
7. 3-Phosphoglyceric acid => 2-Phospho-D-glyceric acid; catalyst: phosphoglycerate mutase (gpmA)
8. 2-Phospho-D-glyceric acid => Water + Phosphoenolpyruvic acid; catalyst: enolase (eno); EC 4.2.1.11
9. 2 Hydrogen Ion + Adenosine monophosphate + Phosphoenolpyruvic acid + Phosphate => Water + Pyruvic acid + Adenosine triphosphate; catalyst: phosphoenolpyruvate synthetase (ppsA); EC 2.7.9.2
10. Coenzyme A + Pyruvic acid + NAD => NADH + Carbon dioxide + Acetyl-CoA; catalyst: Pyruvate dehydrogenase complex; EC 1.2.4.1
11. Adenosine diphosphate + Hydrogen Ion + Phosphoenolpyruvic acid => Pyruvic acid + Adenosine triphosphate; catalyst: pyruvate kinase (pykA, pykF); EC 2.7.1.40
12. 3-Phosphoglyceric acid => 2-Phospho-D-glyceric acid; catalyst: 2,3-bisphosphoglycerate-independent phosphoglycerate mutase (gpmM)

Linked pathways:
Fucose and Rhamnose Degradation (SMP0000846) via Dihydroxyacetone phosphate; TCA Cycle (SMP0000802) via Acetyl-CoA

Proteins:
Pyruvate kinase I (pykF, P0AD61); Multiphosphoryl transfer protein (fruB, P69811); Glyceraldehyde-3-phosphate dehydrogenase A (gapA, P0A9B2); Fructose-bisphosphate aldolase class 1 (fbaB, P0A991); Phosphoenolpyruvate-protein phosphotransferase (ptsI, P08839); Enolase (eno, P0A6P9); 1-phosphofructokinase (fruK, P0AEW9); PTS system fructose-specific EIIBC component (fruA, P20966); 2,3-bisphosphoglycerate-dependent phosphoglycerate mutase (gpmA, P62707); 2,3-bisphosphoglycerate-independent phosphoglycerate mutase (gpmM, P37689); Fructose-bisphosphate aldolase class 2 (fbaA, P0AB71); Pyruvate kinase II (pykA, P21599); Phosphoglycerate kinase (pgk, P0A799); Triosephosphate isomerase (tpiA, P0A858); Phosphoenolpyruvate synthase (ppsA, P23538)

Metabolites:
2-Phospho-D-glyceric acid; 3-Phosphoglyceric acid; Acetyl-CoA; Adenosine diphosphate; Adenosine monophosphate; Adenosine triphosphate; Carbon dioxide; Coenzyme A; D-Glyceraldehyde 3-phosphate; Dihydroxyacetone phosphate; Fructose 1,6-bisphosphate; Glyceric acid 1,3-biphosphate; Hydrogen Ion; NAD; NADH; Phosphate; Phosphoenolpyruvic acid; Pyruvic acid; Water; β-D-fructofuranose; β-D-fructofuranose 1-phosphate

References:
PMID 1981619, PMID 9097040, PMID 9278503, PMID 1862091, PMID 2990926, PMID 9097039, PMID 2546007, PMID 16738553, PMID 8905232, PMID 4942326, PMID 2513001, PMID 16516921, PMID 1310524, PMID 2674937, PMID 9023191, PMID 2960675, PMID 2457575